PAN3 (SGD:S000001508)
GO-CAM causal activity model. Organism: Saccharomyces cerevisiae S288C.

Annotated activities:
- PAN3 has RNA binding [mutant phenotype: PMID 24872509]
- PAN3 acts in DNA repair [direct assay: PMID 11953437]
- PAN3 acts in DNA damage tolerance [genetic interaction: PMID 11953437]
- PAN3 acts in nuclear-transcribed mRNA poly(A) tail shortening [mutant phenotype: PMID 8816488]
- PAN3 has poly(A) binding [mutant phenotype: PMID 24872509]
- PAN3 has zinc ion binding [automatically integrated combinatorial: PMID 30358795]
Other statements:
- PAN3 (located in cytoplasm) [high throughput direct assay: PMID 14562095]
- PAN3 (part of PAN complex) [direct assay: PMID 8816488]
- nuclear-transcribed mRNA poly(A) tail shortening
- poly(A) binding